Automatic matches of the figure's words to Homo sapiens gene names (unchecked): PRKAR2B, PRKACA, PRKAR1B, PRKAR2A, PRKACB, PRKACG, FBP1, PRKAR1A

Caption: Diagram of the regulatory network involving the PKA-Rst2p pathway for transcriptional activation of ste11 and fbp1. The pathway established in this study is shown in thick lines. Other possible paths are shown in thin lines.
Paper: Protein Kinase A Regulates Sexual Development and Gluconeogenesis through Phosphorylation of the Zn Finger Transcriptional Activator Rst2p in Fission Yeast. Toru Higuchi, et al. Mol Cell Biol. 2002 Jan;22(1):1-11. PMC134213, F9
Pathway figure: Diagram of the regulatory network involving the PKA-Rst2p pathway for transcriptional activation of ste11 and fbp1
